Ortholog: aquaporin-11
KEGG ortholog K09870
Symbol: AQP11

Functional classification:
- KEGG Orthology (KO) > Brite Hierarchies > Protein families: signaling and cellular processes > Transporters
- Transporters > Other transporters > Aquaporins and small neutral solute transporters > Aquaporins

Genes in model organisms:
- Homo sapiens (human): AQP11
- Mus musculus (house mouse): Aqp11
- Rattus norvegicus (rat): Aqp11
- Danio rerio (zebrafish): aqp11

Cross-references:
- GO: 0015250
- TC: 1.A.8

References:
- Ishibashi K et al. Aquaporin water channels in mammals. Clin Exp Nephrol 13:107-17 (2009) doi:10.1007/s10157-008-0118-6
